Organism: Mus musculus
Source: iPTMnet
Note: the organism is that of the substrates

Substrates (phosphorylation sites) (1):
- Nsf (N-ethylmaleimide sensitive fusion protein): S569 (UniProt); PMID 16461345

Enzyme: CDK16
